ModelSEED biochemistry: compounds

tetranor-PGEM (cpd48042): formula C16H22O7, charge -2, mass 327.354; SMILES O=C([O-])CCCCC(=O)CC[C@H]1[C@H](O)CC(=O)[C@@H]1CCC(=O)[O-]; InChIKey ZJAZCYLYLVCSNH-JHJVBQTASA-L; synonyms 11a-hydroxy-2,3,4,5-tetranor-9,15-dioxoprostan-1,20-dioate; 11alpha-hydroxy-9,15-dioxo-2,3,4,5,20-pentanor-19-carboxyprostanoate; Hdopnp; PGE-Mum; PGE2-UM; prostaglandin E2 urinary metabolite; prostaglandin E2-Mum; prostaglandin E2-UM; MetaCyc CPD-24737; reaction: Dinoprostone => tetranor-PGEM (rxn59434)
13alpha-hydroxymultiflorine (cpd48043): formula C15H23N2O2, charge 1, mass 262.351; SMILES O=C1C=CN2C[C@@H]3C[C@H](C[NH+]4CC[C@H](O)CC34)C2C1; InChIKey WADQXAAHRPKPQW-XIPKSVHMSA-O; MetaCyc CPD-21988
5-iso prostaglandin F2alpha-VI (cpd48045): formula C20H33O5, charge -1, mass 353.478; SMILES CCCCC/C=C\C[C@@H]1[C@H](/C=C/C(O)CCCC(=O)[O-])[C@@H](O)C[C@H]1O; InChIKey RZCPXIZGLPAGEV-SUHLLOIRSA-M; synonyms (8beta)-5,9alpha,11alpha-trihydroxy-prosta-6E,14Z-dien-1-oate; 5-iPF2a-VI; 5-iPF2alpha-VI; 5-iso PGF2alpha-VI; iPF2alpha-I; isoprostane F2alpha-I; MetaCyc CPD-24740; reaction: H2O + O2 + Arachidonate => 5-iso prostaglandin F2alpha-VI (rxn59495)
5-(isoquinolin-7-yl)-6-methyl-19-oxapentacyclo[14.2.1.01,9.02,6.011,16]nonadeca-8,10-dien-14-ol (cpd48046): formula C28H31NO2, charge 0, mass 413.558; SMILES CC12CC=C3C=C4CCC(O)CC45CCC3(O5)C1CCC2c1ccc2ccncc2c1; InChIKey MQTJIRVJLIFLLF-UHFFFAOYSA-N; synonyms richard F; MetaCyc CPD-21847
2-[4-(2-hydroxyethyl)piperazin-1-yl]ethanesulfonate (cpd48048): formula C8H18N2O4S, charge 0, mass 238.301; SMILES O=S(=O)([O-])CCN1CC[NH+](CCO)CC1; InChIKey JKMHFZQWWAIEOD-UHFFFAOYSA-N; synonyms 2-[4-(2-hydroxyethyl)piperazin-1-yl]ethanesulfonic acid; HEPES; MetaCyc HEPES
2,2'-[(2-azanidyl-2-oxoethyl)imino]diacetate (cpd48049): formula C6H9N2O5, charge -1, mass 189.147; SMILES NC(=O)C[NH+](CC(=O)[O-])CC(=O)[O-]; InChIKey QZTKDVCDBIDYMD-UHFFFAOYSA-M; synonyms ADA; MetaCyc CPD-23325
2-methyldecanoyl-CoA (cpd48053): formula C32H52N7O17P3S, charge -4, mass 931.781; SMILES CCCCCCCCC(C)C(=O)SCCNC(=O)CCNC(=O)[C@H](O)C(C)(C)COP(=O)([O-])OP(=O)([O-])OC[C@H]1O[C@@H](n2cnc3c(N)ncnc32)[C@H](O)[C@@H]1OP(=O)([O-])[O-]; InChIKey IERLRQNOXCBECM-KJPWBGIFSA-J; MetaCyc CPD-23626
uridine 3'-5'-bisphosphate (cpd48056): MetaCyc CPD0-2693
1-carboxynitrourea (cpd48058): formula C2H2N3O5, charge -1, mass 148.055; SMILES O=C([O-])NC(=O)N[N+](=O)[O-]; InChIKey UPLPXRCZPGNTBL-UHFFFAOYSA-M; MetaCyc CPD-21691; reaction: NH3 + 1-carboxynitrourea => H2O + 1-nitrobiuret (rxn59681)
10-methylidenedodecanoate (cpd48059): formula C13H23O2, charge -1, mass 211.323; SMILES C=C(CC)CCCCCCCCC(=O)[O-]; InChIKey SEADWVOEXZJEPE-UHFFFAOYSA-M; MetaCyc CPD-22675
(2S)-2-aminododecanoate (cpd48060): formula C12H25NO2, charge 0, mass 215.335; SMILES CCCCCCCCCC[C@H]([NH3+])C(=O)[O-]; InChIKey QUBNFZFTFXTLKH-NSHDSACASA-N; MetaCyc CPD-25989
1-(5-((4-(3-(trifluoromethyl) phenyl)piperazin-1-yl) sulfonyl) indolin-1-yl) ethan-1-one (cpd48061): formula C21H22F3N3O3S, charge 0, mass 453.478; SMILES CC(=O)N1CCc2cc(S(=O)(=O)N3CCN(c4cccc(C(F)(F)F)c4)CC3)ccc21; InChIKey JRTCXCIMCOKGMN-UHFFFAOYSA-N; synonyms sulfonyl piperazine; MetaCyc CPD0-2659
(16R,19E)-isositsirikine (cpd48062): formula C21H26N2O3, charge 0, mass 354.448; SMILES C/C=C1/CN2CCc3c([nH]c4ccccc34)[C@@H]2C[C@@H]1[C@H](CO)C(=O)OC; InChIKey RGXKJLTVROJBKZ-LZNZQLKFSA-N; MetaCyc CPD-21555; reaction: NADP + (16R,19E)-isositsirikine <=> NADPH + H+ + Geissoschizine (rxn58813)
(3aR)-jadomycin B (cpd48064): formula C30H31NO9, charge 0, mass 549.576; SMILES CC[C@H](C)[C@H]1C(=O)O[C@@H]2c3cc(C)cc(O)c3C3=C(C(=O)c4c(O[C@H]5C[C@@H](O)[C@@H](O)[C@H](C)O5)cccc4C3=O)N21; InChIKey BSBSCJRAEMDCHC-CWFDHOKRSA-N; MetaCyc CPD-21697
(4E)-6-methylhept-4-enoate (cpd48066): formula C8H13O2, charge -1, mass 141.189; SMILES CC(C)/C=C/CCC(=O)[O-]; InChIKey XRWKLHBLBKWGDG-HWKANZROSA-M; synonyms (4E)-6-methyl-4-heptenoate; (4E)-6-methylhept-4-enoic acid; MetaCyc CPD-22753; reaction: ATP + CoA + (4E)-6-methylhept-4-enoate <=> ADP + Phosphate + (4E)-6-methylhept-4-enoyl-CoA (rxn59593)
9-methyldecanoate (cpd48067): formula C11H21O2, charge -1, mass 185.286; SMILES CC(C)CCCCCCCC(=O)[O-]; InChIKey VSAJTRPXXNCHGB-UHFFFAOYSA-M; synonyms 9-methyldecanoic acid; MetaCyc CPD-22750; reaction: ATP + CoA + 9-methyldecanoate <=> ADP + Phosphate + 9-methyldecanoyl-CoA (rxn59396)
waldiomycin (cpd48068): formula C38H37O13, charge -1, mass 698.679; SMILES C[C@@H]1O[C@](C)(C(=O)[O-])O[C@H]1/C=C/C=C/C=C/C(=O)O[C@H]1CC[C@H](c2ccc3c(c2O)C(=O)c2ccc4c(c2C3=O)C(=O)[C@@H](O)[C@](C)(O)C4)O[C@@H]1C; InChIKey LGLUNKKVFSUDLD-WUDSKPCRSA-M; MetaCyc CPD-25375
7-methyloct-6-enoate (cpd48070): formula C9H15O2, charge -1, mass 155.216; SMILES CC(C)=CCCCCC(=O)[O-]; InChIKey SVYSJXSNGHDZPQ-UHFFFAOYSA-M; synonyms 7-methyl-6-octenoate; 7-methyl-6-octenoic acid; MetaCyc CPD-22751; reaction: ATP + CoA + 7-methyloct-6-enoate <=> ADP + Phosphate + 7-methyloct-6-enoyl-CoA (rxn57584)
7-methyloctanoate (cpd48071): formula C9H17O2, charge -1, mass 157.232; SMILES CC(C)CCCCCC(=O)[O-]; InChIKey XZOYHFBNQHPJRQ-UHFFFAOYSA-M; synonyms 7-methyloctanoic acid; MetaCyc CPD-22752; reaction: ATP + CoA + 7-methyloctanoate <=> ADP + Phosphate + 7-methyloctanoyl-CoA (rxn60360)
(6E)-9-methyldec-6-enoate (cpd48072): formula C11H19O2, charge -1, mass 183.27; SMILES CC(C)/C=C/CCCCCC(=O)[O-]; InChIKey MAXWNMPBFJYJBB-SOFGYWHQSA-M; synonyms (6E)-9-methyl-6-decenoate; (6E)-9-methyl-6-decenoic acid; MetaCyc CPD-22749; reaction: ATP + CoA + (6E)-9-methyldec-6-enoate <=> ADP + Phosphate + (6E)-9-methyldec-6-enoyl-CoA (rxn60202)
(14S)-14-methylhexadecanoate (cpd48074): formula C17H33O2, charge -1, mass 269.446; SMILES CC[C@H](C)CCCCCCCCCCCCC(=O)[O-]; InChIKey FXUKWLSZZHVEJD-INIZCTEOSA-M; MetaCyc CPD-23509; reaction: H2O + a (14S)-14-methylhexadecanoyl-[acp] <=> H+ + ACP + (14S)-14-methylhexadecanoate (rxn57403)
aldehydo-L-glucose (cpd48075): formula C6H12O6, charge 0, mass 180.157; SMILES O=C[C@@H](O)[C@H](O)[C@@H](O)[C@@H](O)CO; InChIKey GZCGUPFRVQAUEE-VANKVMQKSA-N; MetaCyc CPD-24995
2-methyldecanoate (cpd48077): formula C11H21O2, charge -1, mass 185.286; SMILES CCCCCCCCC(C)C(=O)[O-]; InChIKey SAOSCTYRONNFTC-UHFFFAOYSA-M; synonyms 2-methylcaprate; 2-methylcapric acid; 2-methylcaprinate; 2-methylcaprinic acid; 2-methyldecanoic acid; MetaCyc CPD-23623
hexatriacontanoate (cpd48078): formula C36H71O2, charge -1, mass 535.956; SMILES CCCCCCCCCCCCCCCCCCCCCCCCCCCCCCCCCCCC(=O)[O-]; InChIKey LRKATBAZQAWAGV-UHFFFAOYSA-M; synonyms hexatriacontanoic acid; MetaCyc CPD-22019
2-methylhexanoate (cpd48079): formula C7H13O2, charge -1, mass 129.178; SMILES CCCCC(C)C(=O)[O-]; InChIKey CVKMFSAVYPAZTQ-UHFFFAOYSA-M; synonyms 2-methylhexanoic acid; MetaCyc CPD-23624
2-(hydroxyimino)-3-phenylpropanoate (cpd48080): formula C9H8NO3, charge -1, mass 178.167; SMILES O=C([O-])/C(Cc1ccccc1)=N\O; InChIKey PNTMGOUAICFJQK-NTMALXAHSA-M; MetaCyc CPD-24925
5(R)-HEPE (cpd48081): formula C20H29O3, charge -1, mass 317.447; SMILES CC/C=C\C/C=C\C/C=C\C/C=C\C=C\[C@H](O)CCCC(=O)[O-]; InChIKey FTAGQROYQYQRHF-CBVHGRPESA-M; synonyms (5R,6E,8Z,11Z,14Z,17Z)-5-hydroxyicosa-6,8,11,14,17-pentaenoate; 5R-hydroxy-6E,8Z,11Z,14Z,17Z-eicosapentaenoate; MetaCyc CPD-24592
8(S)-HEPE (cpd48082): formula C20H29O3, charge -1, mass 317.447; SMILES CC/C=C\C/C=C\C/C=C\C=C\[C@@H](O)C/C=C\CCCC(=O)[O-]; InChIKey WLOUCHKFBGGNEB-CHGUASJCSA-M; synonyms (5Z,8S,9E,11Z,14Z,17Z)-8-hydroxyicosa-5,9,11,14,17-pentaenoate; MetaCyc CPD-24594
8(R)-HEPE (cpd48083): formula C20H29O3, charge -1, mass 317.447; SMILES CC/C=C\C/C=C\C/C=C\C=C\[C@H](O)C/C=C\CCCC(=O)[O-]; InChIKey WLOUCHKFBGGNEB-CLXNAOOQSA-M; synonyms (5Z,8R,9E,11Z,14Z,17Z)-8-hydroxyicosa-5,9,11,14,17-pentaenoate; MetaCyc CPD-24593
(14R)-HDoHE (cpd48085): formula C22H31O3, charge -1, mass 344.493; SMILES CC/C=C\C/C=C\C[C@@H](O)/C=C/C=C\C/C=C\C/C=C\CCC(=O)[O-]; InChIKey ZNEBXONKCYFJAF-MBRSJONVSA-M; synonyms (14R)-HDHA; (14R)-hydroxy-(4Z,7Z,10Z,12E,16Z,19Z)-docosahexaenoate; (4Z,7Z,10Z,12E,14R,16Z,19Z)-14-hydroxydocosa-4,7,10,12,16,19-hexaenoate; (4Z,7Z,10Z,12E,14R,16Z,19Z)-14-hydroxydocosahexaenoate; MetaCyc CPD-24605
11(S)-HEPE (cpd48086): formula C20H29O3, charge -1, mass 317.447; SMILES CC/C=C\C/C=C\C=C\[C@@H](O)C/C=C\C/C=C\CCCC(=O)[O-]; InChIKey IDEHSDHMEMMYIR-HODZVVMCSA-M; synonyms (11S)-hydroxy-(5Z,8Z,12E,14Z,17Z)-eicosapentaenoate; (11S)-hydroxy-(5Z,8Z,12E,14Z,17Z)-icosapentaenoate; (5Z,8Z,11S,12E,14Z,17Z)-11-hydroxyicosa-5,8,12,14,17-pentaenoate; (5Z,8Z,11S,12E,14Z,17Z)-11-hydroxyicosapentaenoate; MetaCyc CPD-24598
9(S)-HEPE (cpd48087): formula C20H29O3, charge -1, mass 317.447; SMILES CC/C=C\C/C=C\C/C=C\C[C@H](O)/C=C/C=C\CCCC(=O)[O-]; InChIKey OXOPDAZWPWFJEW-FPRWAWDYSA-M; synonyms (5Z,7E,9S,11Z,14Z,17Z)-9-hydroxyicosa-5,7,11,14,17-pentaenoate; MetaCyc CPD-24595
9(R)-HEPE (cpd48088): formula C20H29O3, charge -1, mass 317.447; SMILES CC/C=C\C/C=C\C/C=C\C[C@@H](O)/C=C/C=C\CCCC(=O)[O-]; InChIKey OXOPDAZWPWFJEW-JSCBEQPESA-M; synonyms (5Z,7E,9R,11Z,14Z,17Z)-9-hydroxyicosa-5,7,11,14,17-pentaenoate; MetaCyc CPD-24596
(14R,15S)-diHETE (cpd48089): formula C20H31O4, charge -1, mass 335.462; SMILES CCCCC[C@H](O)[C@H](O)/C=C/C=C/C=C\C/C=C\CCCC(=O)[O-]; InChIKey RFCYXKNVYQOCTM-PEPUZGFWSA-M; synonyms (14R,15S)-dihydroxy-(5Z,8Z,10E,12E)-eicosatetraenoate; (14R,15S)-dihydroxy-(5Z,8Z,10E,12E)-icosatetraenoate; (5Z,8Z,10E,12E,14R,15S)-14,15-dihydroxyeicosatetraenoate; (5Z,8Z,10E,12E,14R,15S)-14,15-dihydroxyicosa-5,8,10,12-tetraenoate; (5Z,8Z,10E,12E,14R,15S)-14,15-dihydroxyicosatetraenoate; MetaCyc CPD-24612
nicotinate-adenine dinucleotide 3'-phosphate (cpd48090): formula C21H23N6O18P3, charge -4, mass 740.363; SMILES Nc1ncnc2c1ncn2[C@@H]1O[C@H](COP(=O)([O-])OP(=O)([O-])OC[C@H]2O[C@@H]([n+]3cccc(C(=O)[O-])c3)[C@H](O)[C@@H]2O)[C@@H](OP(=O)([O-])[O-])[C@H]1O; InChIKey GFNQFHVWGPUVBW-HISDBWNOSA-J; synonyms 3'-NAADP; 3'-NAADP+; nicotinate adenine dinucleotide 3'-phosphate; nicotinic acid adenine dinucleotide 3'-phosphate; MetaCyc CPD-24921; reaction: ATP + Deamido-NAD <=> ADP + H+ + nicotinate-adenine dinucleotide 3'-phosphate (rxn59996)
4-hydroxy-3-nitrocyclohexa-2,5-dien-1-one (cpd48092): formula C6H4NO4, charge -1, mass 155.11; SMILES O=c1cc[c-](O)c([N+](=O)[O-])c1; InChIKey CDLUBXCRNZTOIG-UHFFFAOYSA-N; MetaCyc CPD-24377; reaction: O2 + H+ + Donor-H2 + roxarsone (III) <=> Arsenite + Acceptor + 4-hydroxy-3-nitrocyclohexa-2,5-dien-1-one (rxn58842)
3'-NADP+ (cpd48093): formula C21H25N7O17P3, charge -3, mass 740.386; SMILES NC(=O)c1ccc[n+]([C@@H]2O[C@H](COP(=O)([O-])OP(=O)([O-])OC[C@H]3O[C@@H](n4cnc5c(N)ncnc54)[C@H](O)[C@@H]3OP(=O)([O-])[O-])[C@@H](O)[C@H]2O)c1; InChIKey HRJGRSFNJUHUBY-NNYOXOHSSA-K; synonyms 3'-NADP; 3'-NADP(+); nicotinamide adenine dinucleotide 3'-phosphate; MetaCyc CPD-24923; reaction: ATP + NAD <=> ADP + H+ + 3'-NADP+ (rxn59101)
13(S)-HOTrE(gamma) (cpd48094): formula C18H29O3, charge -1, mass 293.425; SMILES CCCCC[C@H](O)/C=C/C=C\C/C=C\CCCCC(=O)[O-]; InChIKey HNBLUNXZQNJFRB-KYLWABQHSA-M; synonyms (13S)-13-hydroxy-6Z,9Z,11E-octadecatrienoate; MetaCyc CPD-24718
12(S)-HEPE (cpd48099): formula C20H29O3, charge -1, mass 317.447; SMILES CC/C=C\C/C=C\C[C@H](O)/C=C/C=C\C/C=C\CCCC(=O)[O-]; InChIKey MCRJLMXYVFDXLS-UOLHMMFFSA-M; synonyms (5Z,8Z,10E,12S,14Z,17Z)-12-hydroxyicosa-5,8,10,14,17-pentaenoate; 12S-hydroxy-5Z,8Z,10E,14Z,17Z-eicosapentaenoate; MetaCyc CPD-24599; reaction: H2O + 12(S)-HEPE => 2 GSH + 12S-HpEPE (rxn57711)
delta17-6-oxo-prostaglandin F1alpha (cpd48100): formula C20H31O6, charge -1, mass 367.461; SMILES CC/C=C\C[C@H](O)/C=C/[C@@H]1[C@@H](CC(=O)CCCCC(=O)[O-])[C@@H](O)C[C@H]1O; InChIKey HFKNJQYMAGMXTR-CAPHXMBKSA-M; synonyms delta17-6-oxo-PGF 1-alpha; MetaCyc CPD-26018; reaction: delta17-6-oxo-prostaglandin F1alpha => H2O + prostaglandin I3 (rxn59626)